Listeria monocytogenes 10403S: enzymatic reactions outside pathways, EC 5.4

Source: 10403s_RastCyc

Reactions:
- a uridine38-40 in tRNA <=> a pseudouridine38-40 in tRNA (EC 5.4.99.12; TRNA-PSEUDOURIDINE-SYNTHASE-I-RXN)
   enzyme: tRNA pseudouridine synthase B (EC 4.2.1.70) ## tRNA Psi55, encoded by LMRG_00778
